Pathway figure: Hippo signaling pathway regulates cell homeostasis under many factors
Paper: The Hippo pathway in bone and cartilage: implications for development and disease. Chenwei Shao, et al. PeerJ. 2025;13(NA). PMC12024444, F1
Automatic matches of the figure's words to Homo sapiens gene names (unchecked): LATS2, LATS1, MST1, RAC1, PAK1, RHO, SAV1, RUNX2

Caption: A variety of receptors, channels, and signaling molecules, such as GPCRs, integrin, TNFR1. The activation of LATS1/2 kinase by MST1/2 kinase, which in turn phosphorylates YAP/TAZ transcriptional coactivator. Downstream effects include YAP/TAZ binding to TEAD transcription factors to regulate gene expression. In addition, other signaling pathways and cytoskeleton, connectivity and other factors are involved
